Flurocitabine (USAN/INN)
KEGG drug D04233

Properties
- Formula: C9H10FN3O4
- Exact mass: 243.0655
- Mol weight: 243.19

Efficacy
- Antineoplastic, Antimetabolite

Class
- Antineoplastic
- DG02018  Antimetabolite
- DG01958  Nucleic acid derivative, antineoplastic
- DG01439  Arabinofuranosyl type antineoplastic

Classification
- Drug groups > Antineoplastic > DG02018  Antimetabolite > DG01958  Nucleic acid derivative, antineoplastic > DG01439  Arabinofuranosyl type antineoplastic

Cross-references
- CAS: 37717-21-8
- PubChem: 47206179
- LigandBox: D04233
- J-GLOBAL: J17.577C
